Regulon: RpoN regulon
Species: Desulfovibrio desulfuricans G20
Database: RegPrecise 3
Biological process: Zinc homeostasis; Nitrogen metabolism; Motility; Metabolite transport; Intercellular adhesion; Cell wall metabolism
Regulator family: Sigma54
Regulator locus tag: Dde_1771
Regulog: RpoN - Desulfovibrionales
Regulator type: Transcription factor
Size: 178 genes in 66 operons
Method: comparative genomics reconstruction; positions are relative to the first gene's start codon

Regulated operons:
Operon Dde_0818
  Site: ACTGGCATGAAATTGGCAA at -64 (score 3.9)
  Dde_0818: type IV pilus assembly PilZ
Operon Dde_0828-pss-Dde_0830-Dde_0831-Dde_0832-exeA
  Site: TGTGGCACGGTTTTGGCTA at -94 (score 4.8)
  Dde_0828: PEP-CTERM system TPR-repeat lipoprotein
  pss (Dde_0829): Exopolysaccharide production protein Pss (pss)
  Dde_0830: polysaccharide export protein, PEP-CTERM sytem-associated
  Dde_0831: Lipopolysaccharide biosynthesis chain length determinant protein
  Dde_0832: Protein-tyrosine kinase (EC 2.7.1.112)
  exeA (Dde_0833): Secretion ATPase, PEP-CTERM locus subfamily
Operon Dde_1278
  Site: CAAGGCACGCTTTTTGCGA at -54 (score 4.5)
  Dde_1278: amidohydrolase family protein
Operon dtcP-dctM-Dde_1273-Dde_1272
  Sites: ATTGGAACACGCCTTGCCG at -187 (score 4.4); TTTGGCACATTACCTGCTC at -84 (score 4.7)
  dtcP (Dde_1275): TRAP-type C4-dicarboxylate transport system, periplasmic component
  dctM (Dde_1274): TRAP dicarboxylate transporter, DctM subunit
  Dde_1273: Pyruvate formate-lyase (EC 2.3.1.54)
  Dde_1272: Pyruvate formate-lyase activating enzyme (EC 1.97.1.4)
Operon Dde_0323-Dde_0324-Dde_0325-Dde_0326-Dde_0327-Dde_0328
  Site: GTTGGCACGTTCCTTGCCT at -187 (score 5.2)
  Dde_0323: Response regulator containing CheY-like receiver, AAA-type ATPase, and DNA-binding domains
  Dde_0324: Response regulator containing CheY-like receiver, AAA-type ATPase, and DNA-binding domains
  Dde_0325: CBS domain containing protein
  Dde_0326: Di- and tricarboxylate transporters
  Dde_0327: Response regulator containing CheY-like receiver, AAA-type ATPase, and DNA-binding domains
  Dde_0328: Response regulator containing CheY-like receiver, AAA-type ATPase, and DNA-binding domains
Operon Dde_0318-Dde_0319-Dde_0320-Dde_0321
  Site: AAAGGCACGGCTTCTGCTG at 18 (score 4.5)
  Dde_0318: Response regulator containing CheY-like receiver, AAA-type ATPase, and DNA-binding domains
  Dde_0319: hypothetical protein
  Dde_0320: integral membrane sensor signal transduction histidine kinase
  Dde_0321: response regulator receiver protein
Operon adh-hdrC-hdrB-hdrA-hdrD-Dde_3528-Dde_3529-Dde_3530
  Site: TTTGGCCCGTTCCTTGCCT at -98 (score 5.1)
  adh (Dde_3523): alcohol dehydrogenase, iron-containing( EC:1.1.1.1 )
  hdrC (Dde_3524): CoB--CoM heterodisulfide reductase subunit C (EC 1.8.98.1)
  hdrB (Dde_3525): CoB--CoM heterodisulfide reductase subunit B (EC 1.8.98.1)
  hdrA (Dde_3526): CoB--CoM heterodisulfide reductase subunit A (EC 1.8.98.1)
  hdrD (Dde_3527): CoB--CoM heterodisulfide reductase subunit D (EC 1.8.98.1)
  Dde_3528: Coenzyme F420-reducing hydrogenase, beta subunit
  Dde_3529: heterodisulfide reductase, iron-sulfur binding subunit, putative
  Dde_3530: Heterodisulfide reductase, cytochrome reductase subunit
Operon frdC-frdA-frdB-fumA-ttdB-sfcA
  Site: ACTGGCACGGCATATGCTT at -159 (score 4.9)
  frdC (Dde_1258): Fumarate reductase cytochrome b subunit
  frdA (Dde_1257): Fumarate reductase flavoprotein subunit (EC 1.3.99.1)
  frdB (Dde_1256): Fumarate reductase iron-sulfur subunit
  fumA (Dde_1255): Fumarate hydratase class I, aerobic (EC 4.2.1.2) ## subunit A
  ttdB (Dde_1254): Fumarate hydratase class I, aerobic (EC 4.2.1.2) ## subunit B
  sfcA (Dde_1253): Malate dehydrogenase (oxaloacetate- decarboxylating) (NADP(+))
Operon pspB-pspC
  Site: GCTGGCCTGTATGTTGCCA at -74 (score 4.3)
  pspB (Dde_3225): phage shock protein B
  pspC (Dde_3224): Phage shock protein C
Operon pspA
  Site: TCTGGCATAGAAGGTGCTT at -49 (score 4.4)
  pspA (Dde_3226): Phage shock protein A
Operon Dde_1940
  Site: TCTGGCATCCATTTTGCTA at -79 (score 5.1)
  Dde_1940: hypothetical protein
Operon zraS-zraR
  Site: TCTGGTGCGTTGCTTGCAT at -208 (score 4.3)
  zraS (Dde_0110): Sensor protein of sigma-54-dependent two-component system
  zraR (Dde_0109): Two component, sigma54 specific, transcriptional regulator, Fis family
Operon Dde_0657-Dde_0656
  Site: ACCGGCACGGTTTGTGCTG at -83 (score 4.6)
  Dde_0657: 4Fe-4S ferredoxin iron-sulfur binding domain protein
  Dde_0656: iron-sulfur cluster-binding protein
Operon por-lldP-glcD-glcF-pta-ackA-DVU3031-lldG-lldEF
  Site: CATGGCATACTTTTTGTTT at -163 (score 4.8)
  por (Dde_3237): Pyruvate-flavodoxin oxidoreductase (EC 1.2.7.-)
  lldP (Dde_3238): L-lactate permease
  glcD (Dde_3239): Glycolate dehydrogenase (EC 1.1.99.14), subunit GlcD
  glcF (Dde_3240): Glycolate dehydrogenase (EC 1.1.99.14), iron-sulfur subunit GlcF
  pta (Dde_3241): Phosphate acetyltransferase (EC 2.3.1.8)
  ackA (Dde_3242): Acetate kinase (EC 2.7.2.1)
  DVU3031 (Dde_3243): BioD-like N-terminal domain of phosphotransacetylase
  lldG (Dde_3244): L-lactate dehydrogenase, hypothetical protein subunit LldG
  lldEF (Dde_3245): L-lactate dehydrogenase, Fe-S oxidoreductase subunit LldE / L-lactate dehydrogenase, Iron-sulfur cluster-binding subunit LldF
Operon amt-glnB
  Site: TTTGGCCCTCCTTTTGCTC at -71 (score 4.9)
  amt (Dde_3492): Ammonium transporter
  glnB (Dde_3493): Nitrogen regulatory protein P-II
Operon hydH-atoC
  Site: TTTGGCACGTGTTTTTCAT at -54 (score 4.6)
  hydH (Dde_1684): PAS/PAC sensor signal transduction histidine kinase
  atoC (Dde_1685): two component, sigma54 specific, transcriptional regulator, Fis family
Operon fliK
  Site: TCTGGAACGCCTTTTGTAT at -44 (score 4.8)
  fliK (Dde_1713): Flagellar hook-length control protein FliK
Operon Dde_0357
  Site: GGTGGCACGGTTCCTGCTT at -141 (score 5.2)
  Dde_0357: Tetratricopeptide TPR_1 repeat-containing protein
Operon Dde_0191
  Site: GTTGGCACGGCAGTTGCTA at -227 (score 5.1)
  Dde_0191: protein of unknown function DUF355
Operon Dde_0645
  Site: TTTGGCACCGGTGTTGTAA at -48 (score 4.4)
  Dde_0645: hypothetical protein
Operon Dde_0816
  Site: CACGGCATCATGATTGCAT at -98 (score 4.1)
  Dde_0816: FOG: GGDEF domain
Operon Dde_0438-Dde_0439
  Site: CGTGGCATGCAACTTGCTT at -73 (score 5.1)
  Dde_0438: UDP-N-acetylglucosamine pyrophosphorylase related protein
  Dde_0439: CDP-glycerol:poly(glycerophosphate) glycerophosphotransferase (EC 2.7.8.12)
Operon flgD-flgE
  Site: TTTGGCCCAGGAAATGCAA at -87 (score 4)
  flgD (Dde_1712): Flagellar basal-body rod modification protein FlgD
  flgE (Dde_1711): Flagellar hook protein FlgE
Operon Dde_0420-Dde_0419-Dde_0418
  Site: TGTGGCCGGCATTTTGCAC at -45 (score 4.4)
  Dde_0420: Methyltransferase type 12
  Dde_0419: Uncharacterized conserved protein
  Dde_0418: phosphoribosylglycinamide synthetase
Operon nudF-glgA-glgB
  Site: AATGGCACGCTTGATGCTA at -243 (score 4.9)
  nudF (Dde_2287): ADP-ribose pyrophosphatase (EC 3.6.1.13)
  glgA (Dde_2286): Glycogen synthase, ADP-glucose transglucosylase (EC 2.4.1.21)
  glgB (Dde_2285): 1,4-alpha-glucan (glycogen) branching enzyme, GH-13-type (EC 2.4.1.18)
Operon DVU0518-flgK-flgL-csrA-fliW
  Site: GCTGGCAGGAAAATTGCTG at -164 (score 4.1)
  DVU0518 (Dde_3153): FlgN family protein
  flgK (Dde_3152): flagellar hook-associated protein FlgK
  flgL (Dde_3151): Flagellar hook-associated protein FlgL
  csrA (Dde_3150): carbon storage regulator, CsrA
  fliW (Dde_3149): Flagellar assembly factor FliW
Operon flhA-flhF-fleN-fliA-cheY-fliL-Dde_0386-Dde_0387
  Site: GCTGGCACGGGCCTTGTAT at -145 (score 4.8)
  flhA (Dde_0380): Flagellar biosynthesis pathway, component FlhA
  flhF (Dde_0381): Flagellar biosynthesis protein FlhF
  fleN (Dde_0382): Flagellar synthesis regulator FleN
  fliA (Dde_0383): RNA polymerase, sigma 28 subunit, FliA/WhiG
  cheY (Dde_0384): Chemotaxis regulator - transmits chemoreceptor signals to flagelllar motor components CheY
  fliL (Dde_0385): Flagellar biosynthesis protein FliL
  Dde_0386: hypothetical protein
  Dde_0387: hypothetical protein
Operon cckA-Dde_0695
  Site: ACAGGCACACCCCGTGCAC at -71 (score 4)
  cckA (Dde_0696): Signal transduction histidine kinase
  Dde_0695: Putative two-component system response regulator
Operon Dde_0108
  Site: ATCGGCACTATGGTTGCTA at -57 (score 4.2)
  Dde_0108: hypothetical protein
Operon glnN
  Site: GTTGGCACCGACTCTGCAA at -96 (score 4.7)
  glnN (Dde_0102): Glutamine synthetase type III, GlnN (EC 6.3.1.2)
Operon lpxC
  Site: AACGGCACGATTATTGCTT at -41 (score 4.8)
  lpxC (Dde_2986): UDP-3-O-[3-hydroxymyristoyl] N-acetylglucosamine deacetylase (EC 3.5.1.-)
Operon flaB3-flaB3
  Site: TCTGGCACGATTTATGCTT at -136 (score 5.2)
  flaB3 (Dde_1501): Flagellin protein FlaA
  flaB3 (Dde_1502): Flagellin protein FlaA
Operon Dde_3211
  Site: GCTGGCACGCACGTTGCAC at -88 (score 4.9)
  Dde_3211: Split-Soret cytochrome c
Operon zraP
  Site: TTTGGCACACCTGTTGCTG at -59 (score 5.2)
  zraP (Dde_2819): Zinc resistance-associated protein
Operon Dde_0564-Dde_0563
  Site: ACCGGCACGGATACTGCAT at -83 (score 4.5)
  Dde_0564: hypothetical protein
  Dde_0563: hypothetical protein
Operon Dde_0288
  Site: TACGGCACGGCCGCTGCTC at -308 (score 4.5)
  Dde_0288: hypothetical protein
Operon Dde_1532
  Site: TCCGGCCTGTATTTTGCTT at -55 (score 4.7)
  Dde_1532: Conserved hypothetical protein
Operon fliJ-flbB-truA
  Site: TCTGGCCTGATCTTTGCTT at -112 (score 5.1)
  fliJ (Dde_2705): Flagellar biosynthesis chaperone FliJ
  flbB (Dde_2706): Flagellar protein FlbB
  truA (Dde_2707): tRNA pseudouridine synthase A (EC 4.2.1.70)
Operon Dde_1834
  Site: CACGGCGCAAAGGTTGCAT at -70 (score 3.7)
  Dde_1834: GGDEF domain protein
Operon amt-glnB-glnD
  Site: TCTGGCCTGCTGCTTGCTT at -75 (score 5.2)
  amt (Dde_2311): Ammonium transporter
  glnB (Dde_2310): Nitrogen regulatory protein P-II
  glnD (Dde_2309): Probable [Protein-PII] uridylyltransferase
Operon Dde_1017-Dde_1018
  Site: TTTGGTACGCCTTTTGTAG at -58 (score 4.6)
  Dde_1017: hypothetical protein
  Dde_1018: response regulator receiver protein
Operon Dde_2507
  Site: ACAGGCACGGCGATTGCTT at -73 (score 4.6)
  Dde_2507: protein of unknown function DUF1555
Operon Dde_2509
  Site: CATGGAACGCTGTTTGCTT at -76 (score 5.1)
  Dde_2509: protein of unknown function DUF1555
Operon Dde_2510
  Site: TTTGGAACCGCTATTGCTT at -72 (score 4.9)
  Dde_2510: protein of unknown function DUF1555
Operon Dde_0404
  Site: AGTGGCACCACCTTTGCCA at -52 (score 4.5)
  Dde_0404: hypothetical protein
Operon mltC-Dde_1787
  Site: AATGGCATTGCCGCTGCTT at 8 (score 4.3)
  mltC (Dde_1786): Membrane-bound lytic murein transglycosylase C precursor (EC 3.2.1.-)
  Dde_1787: outer membrane chaperone Skp (OmpH)
Operon Dde_2960-Dde_2961
  Site: CATTGCACGCCTTTTGCAT at -101 (score 4.8)
  Dde_2960: Tetratricopeptide domain protein
  Dde_2961: protein of unknown function DUF52
Operon Dde_1654
  Site: GGTGGCATGCTTTATGCTC at -87 (score 4.8)
  Dde_1654: hypothetical protein
Operon Dde_2357-cpaA-cpaB-cpaC-Dde_2361-Dde_2362-cpaF-Dde_2364-Dde_2365-Dde_2366-Dde_2367-Dde_2368-Dde_2369-Dde_2370
  Site: CTTGGCACGGTGGTTGCCT at -82 (score 5.1)
  Dde_2357: Flp/Fap pilin component family protein
  cpaA (Dde_2358): Type IV prepilin peptidase TadV/CpaA
  cpaB (Dde_2359): Flp pilus assembly protein CpaB
  cpaC (Dde_2360): Pilus assembly protein CpaC (cpaC)
  Dde_2361: hypothetical protein
  Dde_2362: Type II/IV secretion system ATPase TadZ/CpaE, associated with Flp pilus assembly
  cpaF (Dde_2363): Type II/IV secretion system ATP hydrolase TadA/VirB11/CpaF, TadA subfamily
  Dde_2364: Flp pilus assembly protein TadB
  Dde_2365: Type II/IV secretion system protein TadC, associated with Flp pilus assembly
  Dde_2366: Flp pilus assembly protein TadD, contains TPR repeat
  Dde_2367: hypothetical protein
  Dde_2368: Von Willebrand factor type A domain protein, associated with Flp pilus assembly
  Dde_2369: Similar to TadZ/CpaE, associated with Flp pilus assembly
  Dde_2370: PAS/PAC sensor hybrid histidine kinase
Operon zraP
  Site: TATGGCACGCCTGTTGCTC at -78 (score 5.3)
  zraP (Dde_0111): Zinc resistance-associated protein
Operon ald
  Site: TCTGGCAAGGTGTTTGCTT at -84 (score 5.1)
  ald (Dde_1553): Alanine dehydrogenase (EC 1.4.1.1)
Operon Dde_0876-Dde_0877-Dde_0878-Dde_0879
  Site: TCTGGCACGCTTCTTGTTA at -116 (score 5.2)
  Dde_0876: membrane protein, putative
  Dde_0877: hypothetical protein
  Dde_0878: PAS/PAC sensor signal transduction histidine kinase
  Dde_0879: Two component, sigma54 specific, transcriptional regulator, Fis family
Operon Dde_1400
  Site: CTTGGCATGCATTGTGCTT at -212 (score 5.1)
  Dde_1400: metal dependent phosphohydrolase
Operon Dde_1455
  Site: GTTGGCAGACTTATTGCTA at -54 (score 4.7)
  Dde_1455: hypothetical protein
Operon fliR-flhB
  Site: GATGGTCTGTTTTTTGCTT at -30 (score 4.6)
  fliR (Dde_0378): Flagellar biosynthesis protein FliR
  flhB (Dde_0379): Flagellar biosynthesis protein FlhB
Operon era-Dde_3590-motA-motB-motB-2-fliL-fliN-fliO-fliP-fliQ
  Site: CGTGGCGCGCTGCTTGACT at -85 (score 4)
  era (Dde_3591): GTP-binding protein Era
  Dde_3590: alanine racemase domain protein
  motA (Dde_3589): Flagellar motor rotation protein MotA
  motB (Dde_3588): Flagellar motor rotation protein MotB
  motB-2 (Dde_3587): Flagellar motor rotation protein MotB
  fliL (Dde_3586): Flagellar basal body-associated protein FliL
  fliN (Dde_3585): Flagellar motor switch protein FliN
  fliO (Dde_3584): Flagellar biosynthesis protein FliO
  fliP (Dde_3583): Flagellar biosynthesis protein FliP
  fliQ (Dde_3582): Flagellar biosynthesis protein FliQ
Operon flgF-flgG-flgA-flgH-flgI-flgJ
  Site: GCTGGCCCGCATGTTGCAT at -66 (score 4.9)
  flgF (Dde_3159): Flagellar basal-body rod protein FlgF
  flgG (Dde_3158): Flagellar basal-body rod protein FlgG
  flgA (Dde_3157): Flagellar basal-body P-ring formation protein FlgA
  flgH (Dde_3156): Flagellar L-ring protein FlgH
  flgI (Dde_3155): Flagellar P-ring protein FlgI
  flgJ (Dde_3154): Flagellar protein FlgJ [peptidoglycan hydrolase] (EC 3.2.1.-)
Operon fliM
  Site: AATGGCATTTATTATGCAT at -136 (score 4.1)
  fliM (Dde_2708): Flagellar motor switch protein FliM
Operon Dde_3197-DVU2108-Dde_3199-Dde_3200-Dde_3201-mrp
  Site: GTCGGCATCATTCCTGCCT at -49 (score 4.2)
  Dde_3197: hypothetical protein
  DVU2108 (Dde_3198): Dinitrogenase iron-molybdenum cofactor biosynthesis protein
  Dde_3199: hypothetical protein
  Dde_3200: 4Fe-4S ferredoxin iron-sulfur binding domain protein
  Dde_3201: Iron-sulfur cluster binding protein
  mrp (Dde_3202): Cytosolic Fe-S cluster assembling factor NBP35
Operon Dde_3230
  Site: AATGGCAGAACCTTTGCAT at -95 (score 4.4)
  Dde_3230: hypothetical protein
Operon flaB1
  Site: TTTGGCACCACCTTTGCTC at -53 (score 5.1)
  flaB1 (Dde_1709): Flagellin (flaB1)
Operon flgB-flgC-fliE-fliF-fliG-fliH-fliI
  Site: CATGGAACACACCTTGCTT at -75 (score 4.9)
  flgB (Dde_0356): Flagellar basal-body rod protein FlgB
  flgC (Dde_0355): Flagellar basal-body rod protein FlgC
  fliE (Dde_0354): Flagellar hook-basal body complex protein FliE
  fliF (Dde_0353): Flagellar M-ring protein FliF
  fliG (Dde_0352): Flagellar motor switch protein FliG
  fliH (Dde_0351): Flagellar assembly protein FliH
  fliI (Dde_0350): flagellar protein export ATPase FliI
Operon flgE
  Site: TCTGGCACGGTCCATGCTT at -86 (score 5.3)
  flgE (Dde_0298): Flagellar hook protein FlgE
Operon Dde_2573
  Sites: CATGGCCCTTCTTTTGCCG at -132 (score 4.2); CACGGCACTCAATTTGCAT at -65 (score 4.3)
  Dde_2573: lipoprotein, putative
Operon fliD-fliS
  Site: CATGGCATTTTCCTTGCAT at -70 (score 4.7)
  fliD (Dde_1120): Flagellar hook-associated protein FliD
  fliS (Dde_1119): Flagellin-specific chaperone FliS
Operon Dde_0438-Dde_0439
  Sites: CCCGGCACGTGGCATGCAA at -80 (score 4); CGTGGCATGCAACTTGCTT at -73 (score 5.1)
  Dde_0438: UDP-N-acetylglucosamine pyrophosphorylase related protein
  Dde_0439: CDP-glycerol:poly(glycerophosphate) glycerophosphotransferase (EC 2.7.8.12)
